Complex: Cav1.2 voltage-gated calcium channel complex, CACNA2D2-CACNB1 variant
Organism: Homo sapiens
Complex Portal accession: CPX-8865
Also called: Calcium channel, L type, cardiac muscle complex; Cardiac muscle dihydropyridin receptor complex; Cardiac muscle VGCC complex
Assembly: Heterotetramer

Voltage‐gated calcium channel which reacts to membrane depolarization by opening to allow Ca2+ to move down an electrochemical gradient. The L-type, high voltage-activated Cav1.2 channel is responsible for excitation-contraction (E-C) coupling of cardiac and, to some extent, smooth muscle. It relays an excitatory depolarization in the T-tubular membrane to the calcium release channel in the sarcoplasmatic membrane. More specifically, rapid depolarization-induced conformational changes of the complex stimulates calcium efflux from the sarcoplasmatic reticulum through the Ryanodine 2 complex (CPX-3156) calcium release channel, which subsequently triggers the contractile apparatus until the calcium concentration is reduced again due to re-uptake into the sarcoplasmic reticulum by the Ca2+-ATPase, ATP2A1 (O14983).

Properties: Total molecular mass of 540 kDa. The complex is comprised of two distinct portions, a heart-shaped body and a 'finger' domain extending from a density at the tip ('nose') of the body domain. The transmembrane regions of the alpha1 subunits all share the canonical voltage-gated ion channel fold, consisting of four homologous repeats, each containing six transmembrane helices (S1-S6), are interwoven in a domain-swapped manner. The four sets of S5 and S6 segments enclose the central pore domain, which is responsible for the selective Ca2+ permeation. The S1-S4 segments in each repeat constitute the voltage sensing domains that undergo conformational shifts in response to membrane potential changes, transmitting the electric signals to pore gating. Beta subunits bind via their guanylate kinase domain to the alpha1 subunit, increasing folding of the channels and protecting the channels from endoplasmic reticulum‐associated proteasomal degradation. The alpha2delta subunit produces an additional increase in current density. Calmodulin binds to the Q motif of CACNA1C and acts as a Ca2+ sensor. Ca(2+)/CaM mediates a negative feedback regulation of the channel. CaBP1 (Q9NZU7) antagonizes the action of calmodulin by binding to the same sites in the C-terminal domain of CACNA1C.

Gene Ontology: L-type voltage-gated calcium channel complex (GO:1990454); calcium ion transmembrane transport (GO:0070588); positive regulation of muscle contraction (GO:0045933); calcium ion binding (GO:0005509); voltage-gated calcium channel activity (GO:0005245)

Components:
CACNB1 (Voltage-dependent L-type calcium channel subunit beta-1, UniProt Q02641), 1 copy
CACNA1C (Voltage-dependent L-type calcium channel subunit alpha-1C, UniProt Q13936), 1 copy
CACNA2D2 processed chain (Voltage-dependent calcium channel subunit alpha-2/delta-2, UniProt Q9NY47-PRO_0000304637), 1 copy
CACNA2D2 processed chain (Voltage-dependent calcium channel subunit alpha-2/delta-2, UniProt Q9NY47-PRO_0000304639), 1 copy

Disease: Timothy syndrome is a multi-system disorder characterized by cardiac, hand, facial and neurodevelopmental features that include QT prolongation, webbed fingers and toes, flattened nasal bridge, low-set ears, small upper jaw, thin upper lip, and characteristic features of autism or autistic spectrum disorders. Less than 20 cases have been reported worldwide. Timothy syndrome is caused by mutations in the CACNA1C gene and is inherited as autosomal dominant trait [MONDO:0010979].
Rhea reactions: RHEA:29671
Evidence: biological system reconstruction evidence based on homology evidence used in manual assertion (ECO:0005610)
References: PMID 16299511, PMID 34072954, PMID 27481713, PMID 15111104, PMID 16382099